CRABP1, cellular retinoic acid binding protein 1 (Macaca mulatta)

Lipid-related gene in the LIPID MAPS Proteome Database (LMP013944). Gene ID 710048. UniProt F7HEV1.

Alternate names: cellular retinoic acid binding protein 1;
Map Location: chromosome:7
Similarity: Belongs to the calycin superfamily. Fatty-acid binding protein (FABP) family.
GO function: lipid binding (IEA); transporter activity (IEA)
GO component: cytoplasm (IEA)
Domains: Calycin; Calycin-like; Cytosolic fatty-acid binding; Lipocalin/cytosolic fatty-acid binding domain